# ACSM5
Organism: Homo sapiens
Identifier: Q6NUN0
Protein name: Acyl-coenzyme A synthetase ACSM5, mitochondrial

Regulation collected from pathway and interaction resources:
1. ATR (Serine/threonine-protein kinase ATR) acts on ACSM5 [SPIKE; PMID 18077418]
2. AR (Androgen receptor) regulates transcription of ACSM5 [HTRIdb; PMID 20610535]

Intercellular roles and location: intracellular